# acrylate reductase cytochrome subunit
KEGG ortholog K28484
Symbol: ardB
EC: 1.3.-.-

Reactions catalysed:
- Acrylic acid <=> Propanoate (R13556)

Pathways:
- Sulfur metabolism (map00920)
- Metabolic pathways (map01100)
- Microbial metabolism in diverse environments (map01120)
